Organism: Escherichia coli K-12 MG1655
EC: 4.1.99.17
General function: Involved in thiamine biosynthetic process
Specific function: Catalyzes the synthesis of the hydroxymethylpyrimidine phosphate (HMP-P) moiety of thiamine from aminoimidazole ribotide (AIR) in a radical S-adenosyl-L-methionine (SAM)-dependent reaction

Reactions:
5-Aminoimidazole ribonucleotide + S-adenosyl-L-methionine => 3 Hydrogen ion + CO + Formic acid + L-Methionine + 5'-Deoxyadenosine + 4-amino-2-methyl-5-phosphomethylpyrimidine

Pathways:
Thiamin diphosphate biosynthesis (PW002028)

Metabolites:
4-Amino-2-methyl-5-phosphomethylpyrimidine; 4-Amino-5-hydroxymethyl-2-methylpyrimidine; 5'-Deoxyadenosine; 5-Aminoimidazole ribonucleotide; CO; Formic acid; Hydrogen ion; L-Methionine; NAD; NADH; S-Adenosylmethionine; Water

Gene Ontology:
Process: cellular aromatic compound metabolic process; cellular metabolic process; metabolic process; thiamin and derivative metabolic process; thiamin biosynthetic process; thiamin metabolic process

References:
PMID 8265357, PMID 9278503, PMID 16738553, PMID 8432721

Protein: Phosphomethylpyrimidine synthase (thiC, b3994, UniProt P30136); also called Hydroxymethylpyrimidine phosphate synthase, HMP-P synthase, HMP-phosphate synthase, HMPP synthase, Thiamine biosynthesis protein thiC